Targeting the RB-E2F pathway in breast cancer
Targeting the RB-E2F pathway in breast cancer. Jackie Johnson, et al. Oncogene. 2016 Sep 15;35(37):4829-4835. PMC4950965, Figure 2

There are numerous strategies currently under investigation as anti-cancer therapies that target cell proliferation. Breast cancers are particularly dependent on this pathway. Current evidence suggests that targeting this pathway could inhibit initial tumor growth and also late-stage metastasis.

Possible Homo sapiens genes, matched automatically to the figure's text: CDK4, CDK6, MYC
